Wnt Signaling in Bone and Muscle
Wnt Signaling in Bone and Muscle. Michael A. Rudnicki, et al. Bone. ;80:60-66. PMC4600531, F1

A. Canonical signaling pathways are typically defined as those that are dependent on the stabilization of the β-catenin protein. In this context, Wnt ligands bind to a receptor complex that includes a member of the Frizzled family of seven transmembrane proteins and either Lrp5 or Lrp6. The engagement of this receptor complex leads to the phosphorylation of serine residues in the cytoplasmic tail of Lrp5/6 creating a binding site for the Axin protein. Axin is a component of a multi-protein complex which also includes the adenomatous polyposis coli (APC) protein and the serine/threonine protein kinase, Glycogen synthase kinase 3 (GSK3). In the absence of an upstream Wnt signal, this multiprotein complex facilitates the GSK3-dependent phosphorylation of β-catenin, targeting it for ubiquitin-dependent proteolysis. When Axin is recruited to the plasma membrane via its association with phosphorylated Lrp5/6, GSK3-mediated phosphorylation of β-catenin is inhibited, leading to increased levels of cytoplasmic β-catenin. β-catenin then can undergo nuclear translocation and lead to target gene activation. B. Non-canonical signaling pathways refer to the group of pathways induced by Wnt ligands that act via β-catenin-independent mechanisms. These include a pathway that activates the small GTPases, RhoA and Rac1, resulting in cytoskeletal rearrangement and activation of Jun N terminal kinase (JNK) and a pathway that induces PI3K and subsequent activation of Akt. Adapted from [].

Text mining of the figure suggests these Homo sapiens genes: APC, RHOA, RAC1
